squalene (Homo sapiens): relations recorded in Recon X
Pathway Commons derived these pairs by rule from the database's reactions. Any PMIDs belong to those reactions, and may not test the pair.

squalene is produced from 2-trans,6-trans-farnesyl diphosphate(3-) [PMID 1318747]; presqualene diphosphate(3-) [PMID 1527001, 7864626, 8509416, 10449533].
squalene is used to produce (S)-2,3-epoxysqualene [PMID 1964954, 10666321]; presqualene diphosphate(3-) [PMID 1527001, 7864626, 8509416, 10449533].
squalene reacts with Diphosphate [PMID 1527001, 7864626, 8509416, 10449533].